phagosome
Organism: Homo sapiens
Source: Ramilowski location, location

Members (22):
1. FMNL1, RAB11A, RAB11B, RAB14, RAB20, RAB22A, RAB23, RAB31, RAB32, RAB38, RAB39A, RAB43, RAB7A, RAB7B, RAB8A, RAB8B, RAB9A, RAB9B, SRGAP2, TLR7, TLR9, UNC93B1